rifamycin SV + FADH2-C4alpha-hydroperoxide + NADPH + H(+) = rifamycin SV hemiaminal + FADH2 + NADP(+) + H2O
Rhea reaction RHEA:58628

Left side:
- rifamycin SV [rifamycin SV(1−)]: CHEBI:84571; formula C37H46NO12, charge -1; SMILES CO[C@H]1/C=C/O[C@@]2(C)Oc3c(C)c([O-])c4c(O)c(cc(O)c4c3C2=O)NC(=O)/C(C)=C\C=C\[C@H](C)[C@H](O)[C@@H](C)[C@@H](O)[C@@H](C)[C@H](OC(C)=O)[C@@H]1C
- FADH2-C4alpha-hydroperoxide [FADH2-C4α-hydroperoxide(2−)]: CHEBI:142775; formula C27H33N9O17P2, charge -2; SMILES Cc1cc2c(cc1C)N(C[C@H](O)[C@H](O)[C@H](O)COP(=O)([O-])OP(=O)([O-])OC[C@H]1O[C@@H](n3cnc4c(N)ncnc43)[C@H](O)[C@@H]1O)C1=NC(=O)NC(=O)C1(OO)N2
- NADPH [NADPH(4−)]: CHEBI:57783; formula C21H26N7O17P3, charge -4; SMILES NC(=O)C1=CN([C@@H]2O[C@H](COP(=O)([O-])OP(=O)([O-])OC[C@H]3O[C@@H](n4cnc5c(N)ncnc54)[C@H](OP(=O)([O-])[O-])[C@@H]3O)[C@@H](O)[C@H]2O)C=CC1
- H(+) [hydron]: CHEBI:15378; formula H, charge 1; SMILES [H+]
Right side:
- rifamycin SV hemiaminal [rifamycin SV hemiaminal(1−)]: CHEBI:142726; formula C37H46NO13, charge -1; SMILES CO[C@H]1/C=C/O[C@@]2(C)Oc3c(C)c([O-])c4c(c3C2=O)C(O)=CC(O)(NC(=O)/C(C)=C\C=C\[C@H](C)[C@H](O)[C@@H](C)[C@@H](O)[C@@H](C)[C@H](OC(C)=O)[C@@H]1C)C4=O
- FADH2 [FADH2(2−)]: CHEBI:58307; formula C27H33N9O15P2, charge -2; SMILES Cc1cc2c(cc1C)N(C[C@H](O)[C@H](O)[C@H](O)COP(=O)([O-])OP(=O)([O-])OC[C@H]1O[C@@H](n3cnc4c(N)ncnc43)[C@H](O)[C@@H]1O)c1[nH]c(=O)[nH]c(=O)c1N2
- NADP(+) [NADP(3−)]: CHEBI:58349; formula C21H25N7O17P3, charge -3; SMILES NC(=O)c1ccc[n+]([C@@H]2O[C@H](COP(=O)([O-])OP(=O)([O-])OC[C@H]3O[C@@H](n4cnc5c(N)ncnc54)[C@H](OP(=O)([O-])[O-])[C@@H]3O)[C@@H](O)[C@H]2O)c1
- H2O [water]: CHEBI:15377; formula H2O, charge 0; SMILES O
Reaction SMILES (left to right): CO[C@H]1/C=C/O[C@@]2(C)OC3=C(C)C([O-])=C4C(O)=C(C=C(O)C4=C3C2=O)NC(=O)/C(C)=C\C=C\[C@H](C)[C@H](O)[C@@H](C)[C@@H](O)[C@@H](C)[C@H](OC(C)=O)[C@@H]1C.CC1=CC2=C(C=C1C)N(C[C@H](O)[C@H](O)[C@H](O)COP(=O)([O-])OP(=O)([O-])OC[C@H]1O[C@@H](N3C=NC4=C3N=CN=C4N)[C@H](O)[C@@H]1O)C1=NC(=O)NC(=O)C1(OO)N2.NC(=O)C1=CN([C@@H]2O[C@H](COP(=O)([O-])OP(=O)([O-])OC[C@H]3O[C@@H](N4C=NC5=C4N=CN=C5N)[C@H](OP(=O)([O-])[O-])[C@@H]3O)[C@@H](O)[C@H]2O)C=CC1.[H+]>>CO[C@H]1/C=C/O[C@@]2(C)OC3=C(C)C([O-])=C4C(=O)C(O)(C=C(O)C4=C3C2=O)NC(=O)/C(C)=C\C=C\[C@H](C)[C@H](O)[C@@H](C)[C@@H](O)[C@@H](C)[C@H](OC(C)=O)[C@@H]1C.CC1=CC2=C(C=C1C)N(C[C@H](O)[C@H](O)[C@H](O)COP(=O)([O-])OP(=O)([O-])OC[C@H]1O[C@@H](N3C=NC4=C3N=CN=C4N)[C@H](O)[C@@H]1O)C1=C(N2)C(=O)NC(=O)N1.NC(=O)C1=CC=C[N+]([C@@H]2O[C@H](COP(=O)([O-])OP(=O)([O-])OC[C@H]3O[C@@H](N4C=NC5=C4N=CN=C5N)[C@H](OP(=O)([O-])[O-])[C@@H]3O)[C@@H](O)[C@H]2O)=C1.[H]O[H]
Status: approved, chemically balanced.
Comment: RHEA:58628 part of RHEA:58676

Literature: PMID:29398560, PMID:29578336
